Reaction: 2,5-diamino-6-(5-phospho-D-ribitylamino)pyrimidin-4(3H)-one:NAD+ 1'-oxidoreductase
KEGG reaction R09375

[Equation]
2,5-Diamino-6-(5-phospho-D-ribosylamino)pyrimidin-4(3H)-one + NADH + H+ <=> 2,5-Diamino-6-(5-phospho-D-ribitylamino)pyrimidin-4(3H)-one + NAD+

[Compounds]
- NAD+ (C00003, C21H28N7O14P2)
- NADH (C00004, C21H29N7O14P2)
- H+ (C00080, H)
- 2,5-Diamino-6-(5-phospho-D-ribosylamino)pyrimidin-4(3H)-one (C01304, C9H16N5O8P)
- 2,5-Diamino-6-(5-phospho-D-ribitylamino)pyrimidin-4(3H)-one (C18910, C9H18N5O8P)

[Substrate-product pairs]
- NAD+ / NADH (RC00001)
- 2,5-Diamino-6-(5-phospho-D-ribosylamino)pyrimidin-4(3H)-one / 2,5-Diamino-6-(5-phospho-D-ribitylamino)pyrimidin-4(3H)-one (RC00933)

[Pathways]
- Riboflavin metabolism (map00740)
- Metabolic pathways (map01100)
- Biosynthesis of cofactors (map01240)

[Modules]
- Riboflavin biosynthesis, fungi, GTP => riboflavin/FMN/FAD (M00911)

[Enzymes]
- 2,5-diamino-6-(ribosylamino)-4(3H)-pyrimidinone 5'-phosphate reductase (EC 1.1.1.302)

[Orthologs]
- 2,5-diamino-6-(ribosylamino)-4(3H)-pyrimidinone 5'-phosphate reductase (RIB7, arfC, K14654): budding yeast RIB7

[Cross-references]
- RHEA: 27277
